# Putative adenosylhomocysteinase 2 (gene AHCYL1, UniProt O43865, HMDBP00663, locus 1p13.2); also called AdoHcyase 2, DC-expressed AHCY-like molecule, S-adenosyl-L-homocysteine hydrolase 2, S-adenosylhomocysteine hydrolase-like protein 1

Organism: Homo sapiens
Location: Endoplasmic reticulum
General function: Involved in adenosylhomocysteinase activity
Domains: AdoHcyase (PF05221), AdoHcyase_NAD (PF00670)

## Reactions
reaction R00192 (experimental data)
reaction R04936 (experimental data)

## Pathways
Cysteine and methionine metabolism (map00270); L-homocysteine biosynthesis

## Associated metabolites
Selenohomocysteine; Se-Adenosylselenohomocysteine; NAD; S-Adenosylmethionine; Adenosine; S-Adenosylhomocysteine; Water; Homocysteine

## Gene Ontology
Biological process: one-carbon metabolic process; positive regulation of sodium ion transport; mRNA polyadenylation; protein export from nucleus; regulation of anion transport; regulation of ion transmembrane transporter activity; regulation of mRNA 3'-end processing
Cellular component: endoplasmic reticulum
Function: catalytic activity; hydrolase activity; hydrolase activity, acting on ether bonds; trialkylsulfonium hydrolase activity; adenosylhomocysteinase activity
Molecular function: nucleotide binding; adenosylhomocysteinase activity
Process: metabolic process; cellular metabolic process; one-carbon metabolic process

## References
PMID 15489334, PMID 16710414, PMID 18669648, PMID 17974005, PMID 15951569, PMID 11904675, PMID 12878157, PMID 7782076, PMID 16754674